Pathway figure: Effect of Melatonin Modulation of Non-coding RNAs on Central Nervous System Disorders: An Updated Review
Paper: The Effect of Melatonin Modulation of Non-coding RNAs on Central Nervous System Disorders: An Updated Review. Jianan Lu, et al. Curr Neuropharmacol. 2021 Jan;19(1):3-23. PMC7903498, F1
Text mining of the figure suggests these Homo sapiens genes: PTEN, SIRT1, MIR675, H19
Text mining of the figure suggests these Mus musculus genes: Pten, Sirt1, H19

Caption: Non-coding RNA related to melatonin has been reported in CNS diseases. (1) miR-325-3p, miR-7, and miR-483 inhibit melatonin synthesis. (2) Melatonin rescues the Aβ‐induced neurotoxicity via the miR‐132/PTEN/AKT/FOXO3a pathway. (3) Melatonin represses neonatal brain inflammation by reducing the expression of miR-34a via SIRT1 regulation. (4) The H19-miR-675-P53-apoptosis and H19-let-7a-NGF-apoptosis signaling pathways are involved in the brain injury regulatory process after SAH. (5) The expression of AANAT, a key regulator for melatonin synthesis, is severely reduced in the pineal gland post HIBD. (6) Melatonin inhibits the miR-155 expression and, thereby, represses glioma cell proliferation, migration, and invasion. (7) Melatonin rescues the inhibitory effects of miR‐363 on neural stem cell (NSC) proliferation and neuronal differentiation in vitamin A deficiency- (VAD-) associated congenital spinal deformities. Abbreviations: Aβ, amyloid beta; AD, Alzheimer’s disease; AKT, protein kinase B; CNS, central nervous system; FOXO3a, forkhead box O3; HIBD, hypoxic-ischemic brain damage; miR, micro ribonucleic acid; PTEN, phosphatase and tensin homolog; SAH, subarachnoid hemorrhage; SIRT1, sirtuin-1. (A higher resolution / colour version of this figure is available in the electronic copy of the article).
